Organism: Homo sapiens

Regulation collected from pathway and interaction resources:
[this gene product] ([this gene product]) activates [this gene product] [HPRD, HPRD-phos, Kinexus, PhosphoSite, SIGNOR, dbPTM, iPTMnet, phosphoELM; PMID 18669648, 19651622, 20068231, 8144599, 8120045, 31786308, 19690332]
PDGFRB (Platelet-derived growth factor receptor beta) activates [this gene product] [SIGNOR, iPTMnet; PMID 19092051]
SRC (Proto-oncogene tyrosine-protein kinase Src) acts on [this gene product] [RLIMS-P, iPTMnet; PMID 21097543]
Signalling regulators without a cited paper, each activates [this gene product]: BMPR1B, CDK1, CDK18, CDK6, JAK2, MAP3K8, MAPK14, NEK9, PAK1, RPS6KL1, TNK2 [Wang]; MAP3K14, MAST1 [PhosphoNetworks, Wang]
FOXP3 (Forkhead box protein P3) regulates transcription of [this gene product] [HTRIdb; PMID 20554955]
STAT5A (Signal transducer and activator of transcription 5A) induces transcription of [this gene product] [TFactS; PMID 16293640]
STAT5B (Signal transducer and activator of transcription 5B) induces transcription of [this gene product] [TFactS; PMID 16293640]
Small molecules without a cited paper, each acts on [this gene product]: 25141092 [CancerDrugsDB]
Phosphorylation at Thr10 by [this gene product] [PhosphoSite]
Phosphorylation at Ser484 by [this gene product] [HPRD, KEA, PhosphoSite, SIGNOR, phosphoELM; PMID 18669648, 19651622, 20068231, 8144599, 8120045]
Phosphorylation at Thr485 by [this gene product] [HPRD, KEA, PhosphoSite, RLIMS-P, SIGNOR, phosphoELM; PMID 18669648, 19651622, 8144599, 8120045]

Intercellular roles and location: adhesion, cell adhesion, intracellular, plasma membrane, receptor
SignaLink pathways: Innate immune pathways; T-cell receptor

Target: GRK5
Identifier: P34947
Protein name: G protein-coupled receptor kinase 5